EC 5.4.99.17: squalene-hopene cyclase (BRENDA) (part 2 of 4)
Reaction: squalene + H2O = hopan-22-ol
IC50 in Alicyclobacillus acidocaldarius: 0.00035 mM for Ro 48-8071 (IC50 0.35 microMol) [Cravotto 2004]; 0.00075 mM for 7-(4-allylmethylamino-but-2-ynyloxy)chromen-2-one (IC50 0.75 microMol) [Cravotto 2004]; 0.002 mM for 7-(10-(allylmethylamino)-decyloxy)chromen-2-one (IC50 2 microMol) [Cravotto 2004]; 0.004-0.005 mM for 7-(6-(allylmethylamino)-hexyloxy)chromen-2-one (IC50 4-5 microMol) [Cravotto 2004]; 0.005 mM for 7-(4'-(N-pyrrolidyn)-but-2-ynyloxy)chromen-2-one (IC50 5 microMol) [Cravotto 2004]; 0.005 mM for 7-(4'-(N-diethylamino)-but-2-ynyloxy)chromen-2-one (IC50 5 microMol) [Cravotto 2004]; 0.005 mM for 7-(10'-(dimethylamino-N-decyloxy))chromen-2-one (IC50 5 microMol) [Cravotto 2004]; 0.005-0.007 mM for 7-(8'-(dimethylamino-N-octyloxy))chromen-2-one (IC50 5-7 microMol) [Cravotto 2004]; 0.006 mM for 7-(morpholinyl-N-hexyloxy)chromen-2-one (IC50 6 microMol) [Cravotto 2004]; 0.007 mM for 7-(morpholinyl-N-octyloxy)chromen-2-one (IC50 7 microMol) [Cravotto 2004]; 0.008 mM for 7-(piperidinyl-N-hexyloxy)chromen-2-one (IC50 8 microMol) [Cravotto 2004]; 0.008 mM for 7-(6'-(benzylamino-hexyloxy))chromen-2-one (IC50 8 microMol) [Cravotto 2004]; 0.1 mM for 3-(10'-(allylmethylamino)decanoyl)chroman-2,4-dione (IC50 100 microMol) [Cravotto 2004]; 0.000018 mM for (4-bromo-phenyl)-(4-[4-(cyclopropyl-methyl-amino)-but-2-enyloxy]-phenyl)-methanone (IC50 18 nM) [Lenhart 2003]; 0.000023 mM for allyl-(4-[3-(4-bromo-phenyl)-benzofuran-6-yloxy]-but-2-enyl)-methyl-amine (IC50 23 nM) [Lenhart 2003]; 0.000029 mM for 4'-[4-(allyl-methyl-amino)-but-2-enyloxy]-biphenyl-4-yl-(4-bromo-phenyl)-methanone (IC50 29 nM) [Lenhart 2003]; 0.000038 mM for (4-bromo-phenyl)-(4-[6-(cyclopropyl-methyl-amino)-hexyloxy]-2-fluoro-phenyl)-methanone (IC50 38 nM) [Lenhart 2003]; 0.00004 mM for 4-[4-(allyl-methyl-amino)-but-2-enyloxy]-phenyl-(4-bromo-phenyl)-methanone (IC50 40 nM) [Lenhart 2003]; 0.000049 mM for allyl-(4-[3-(4-bromo-phenyl)-benzo[d]isoxazol-6-yloxy]-but-2-enyl)-amine (IC50 49 nM) [Lenhart 2003]; 0.00005 mM for (4-bromo-phenyl)-(4-(2-[(cyclopropyl-methyl-amino)-methyl]-cyclopropylmethoxy)-2-fluoro-phenyl)-methanone (IC50 50 nM) [Lenhart 2003]; 0.000059 mM for (4-(2-[(allyl-cyclopropyl-amino)-methyl]-cyclopropylmethoxy)-phenyl)-(4-bromo-phenyl)-methanone (IC50 59 nM) [Lenhart 2003]; 0.00006 mM for (4-[6-(allyl-methyl-amino)-hexyloxy]-2-fluoro-phenyl)-(4-bromo-phenyl)-methanone (IC50 60 nM) [Lenhart 2003]; 0.000062 mM for (4-bromo-phenyl)-(4-(2-[(cyclopropyl-methyl-amino)-methyl]-cyclopropylmethoxy)-phenyl)-methanone (IC50 62 nM) [Lenhart 2003]
IC50 in Alicyclobacillus acidocaldarius: 0.000075 mM for allyl-(4-[3-(4-bromo-phenyl)-benzo[b]thiophen-6-yloxy]-butyl)-methyl-amine (IC50 75 nM) [Lenhart 2003]; 0.000075 mM for allyl-(6-[3-(4-bromo-phenyl)-benzo[d]isoxazol-6-yloxy]-hexyl)-methyl-amine (IC50 75 nM) [Lenhart 2003]; 0.00008 mM for allyl-(6-[3-(4-bromo-phenyl)-benzofuran-6-yloxy]-hexyl)-methyl-amine (IC50 80 nM) [Lenhart 2003]; 0.000096 mM for (4-[6-(allyl-methyl-amino)-hexyloxy]-phenyl)-(4-bromo-phenyl)-methanone (IC50 96 nM) [Lenhart 2003]; 0.000123 mM for 1-(4-(4-[(4-chloro-phenoxycarbonyl)-methyl-amino]-cyclohexyl)-benzyl)-1-hydroxy-piperidinium (IC50 123 nM) [Lenhart 2003]; 0.00013 mM for allyl-(4-[4-(6-bromo-benzo[d]isothiazol-3-yl)-phenoxy]-but-2-enyl)-methyl-amine (IC50 130 nM) [Lenhart 2003]; 0.000141 mM for allyl-(6-[4-(6-bromo-benzo[d]isothiazol-3-yl)-phenoxy]-hexyl)-methyl-amine (IC50 141 nM) [Lenhart 2003]; 0.000172 mM for allyl-(6-[4-(4-bromo-phenyl)-1H-benzo[d][1,2]oxazin-7-yloxy]-hexyl)-methyl-amine (IC50 172 nM) [Lenhart 2003]; 0.00018 mM for allyl-(6-[3-(4-bromo-phenyl)-1H-indazol-6-yloxy]-hexyl)-methyl-amine (IC50 180 nM) [Lenhart 2003]; 0.000186 mM for allyl-(6-[1-(4-bromo-phenyl)-isoquinolin-6-yloxy]-hexyl)-methyl-amine (IC50 186 nM) [Lenhart 2003]; 0.000281 mM for allyl-(4-[3-(4-bromo-phenyl)-5-fluoro-1-methyl-1H-indazol-6-yloxy]-but-2-enyl)-methyl-amine (IC50 281 nM) [Lenhart 2003]; 0.000289 mM for allyl-(6-[3-(4-bromo-phenyl)-1-methyl-1H-indazol-6-yloxy]-hexyl)-methyl-amine (IC50 289 nM) [Lenhart 2003]; 0.000306 mM for allyl-(6-[3-(4-bromo-phenyl)-benzo[d]isothiazol-6-yloxy]-hexyl)-methyl-amine (IC50 306 nM) [Lenhart 2003]; 0.000332 mM for allyl-(4-[3-(4-bromo-phenyl)-5-fluoro-1-methyl-1H-indazol-6-yloxy]-but-2-enyl)-methyl-amine (IC50 332 nM) [Lenhart 2003]; 0.000406 mM for methyl-[4-(4-piperidin-1-ylmethyl-phenyl)-cyclohexyl]-carbamic acid 4-chloro-phenyl ester (IC50 406 nM) [Lenhart 2003]; 0.00076 mM for 4-[6-(cyclopropyl-methyl-amino)-hexyloxy]-piperidin-1-yl-(4-fluoro-phenyl)-methanone (IC50 760 nM) [Lenhart 2003]; 0.0012 mM for 4-[6-(allyl-methyl-amino)-hexyloxy]-piperidin-1-yl-(4-fluoro-phenyl)-methanone (IC50 1200 nM) [Lenhart 2003]; 0.0028 mM for (4-chloro-phenyl)-(4-[4-(4,5-dihydro-oxazol-2-yl)-benzylidene]-piperidin-1-yl)-methanone (IC50 2800 nM) [Lenhart 2003]; 0.0002 mM for (18E)-29-methylidenehexanor-2,3-oxidosqualene (IC50 0.2 microMol, pH 6.0, 55°C) [Rocco 2003]; 0.001 mM for (1E,3E,7E,11E)-15,16-epoxy-8,12,16-trimethyl-1-methylthio-1,3,7,11-heptadecatetraene (IC50 1 microMol, pH 6.0, 55°C) [Rocco 2003]
IC50 in Alicyclobacillus acidocaldarius: 0.0014 mM for (1E,3E,7E,11E,15E)-19,20-epoxy-7,12,16,20-tetramethyl-1-methylthio-1,3,7,11,15-heneicosapentaene (IC50 1.4 microMol, pH 6.0, 55°C, not time-dependency up to 10fold higher concentration than IC50) [Rocco 2003]; 0.0018 mM for (1Z,3E,7E,11E,15E)-19,20-epoxy-7,12,16,20-tetramethyl-1-methylthio-1,3,7,11,15-heneicosapentaene (IC50 1.8 microMol, pH 6.0, 55°C, not time-dependency up to 10fold higher concentration than IC50) [Rocco 2003]; 0.0022 mM for (3E,7E,11E)-15,16-epoxy-8,12,16-trimethyl-1-phenylthio-1,3,7,11-heptadecatetraene (IC50 2.2 microMol, pH 6.0, 55°C) [Rocco 2003]; 0.003 mM for (5E,9E,13E)-17,18-epoxy-5,10,14,18-tetramethyl-1-phenylthio-1,5,9,13-nonadecatetraene (IC50 3 microMol, pH 6.0, 55°C) [Rocco 2003]; 0.004 mM for (1Z,3E,7E,11E)-15,16-epoxy-8,12,16-trimethyl-1-methylthio-1,3,7,11-heptadecatetraene (IC50 4 microMol, pH 6.0, 55°C) [Rocco 2003]; 0.007 mM for (5E,9E)-13,14-epoxy-6,10,14-trimethyl-1-phenylthio-1,5,9-pentadecatriene (IC50 7 microMol, pH 6.0, 55°C) [Rocco 2003]; 0.05 mM for N-squalenyliodoacetamide (IC50 sextuple mutant 50 microMol, pH 6.0, 50°C) [Ceruti 2005]; 0.2 mM for N-dodecyliodoacetamide (IC50 wild-type >200 microMol, quintuple mutant >200 microMol, sextuple mutant >200 microMol, pH 6.0, 50°C) [Ceruti 2005]; 0.2 mM for N-squalenyliodoacetamide (IC50 wild-type >200 microMol) [Ceruti 2005]; 0.2 mM for N-squalenyliodoacetamide (IC50 quintuple mutant >200 microMol) [Ceruti 2005]; 0.000075 mM for 6-[[3-(4-bromophenyl)-1,2-benzisoxazol-6-yl]oxy]-N-methyl-N-prop-2-en-1-ylhexan-1-amine [Schwab 2008]
KM in Alicyclobacillus acidocaldarius: Km for wild type and mutant enzymes [Dang 2000, Hoshino 2002, Milla 2002, Sato 1999a, Sato 1999b, Sato 2002]; 0.017 mM for squalene (wild type enzyme and D376E mutant) [Feil 1996]; 0.003 mM for squalene [Ochs 1990, Seckler 1986]; 0.0167 mM for squalene [Sato 1999b]; 0.0162 mM for squalene (wild-type, 45°C, pH 6.0) [Sato 2004]; 0.0162 mM for squalene (pH 6.0, 45°C, wild-type enzyme) [Sato 2004]; 0.0167 mM for squalene (mutant T41A, 45°C, pH 6.0) [Sato 2004]; 0.0167 mM for squalene (pH 6.0, 45°C, mutant T41A) [Sato 2004]; 0.0169 mM for squalene (mutant W133A, 45°C, pH 6.0) [Sato 2004]; 0.0169 mM for squalene (pH 6.0, 45°C, mutant W133A) [Sato 2004]; 0.0189 mM for squalene (mutant E93A, 45°C, pH 6.0) [Sato 2004]; 0.0189 mM for squalene (pH 6.0, 45°C, mutant E93A) [Sato 2004]; 0.0213 mM for squalene (mutant E45A, 45°C, pH 6.0) [Sato 2004]; 0.0213 mM for squalene (pH 6.0, 45°C, mutant E45A) [Sato 2004]; 0.0255 mM for squalene (mutant R127Q, 45°C, pH 6.0) [Sato 2004]; 0.0255 mM for squalene (pH 6.0, 45°C, mutant R127Q) [Sato 2004]; 0.0816 mM for squalene (pH 6.0, 45°C, mutant F434A) [Sato 2004]; 0.0955 mM for squalene (pH 6.0, 45°C, mutant F437A) [Sato 2004]; 0.102 mM for squalene (mutant Q262A, 45°C, pH 6.0) [Sato 2004]; 0.102 mM for squalene (pH 6.0, 45°C, mutant Q262A) [Sato 2004]; 0.156 mM for squalene (mutant Q262G, 45°C, pH 6.0) [Sato 2004]; 0.156 mM for squalene (pH 6.0, 45°C, mutant Q262G) [Sato 2004]; 0.185 mM for squalene (mutant P263A, 45°C, pH 6.0) [Sato 2004]; 0.185 mM for squalene (pH 6.0, 45°C, mutant P263A) [Sato 2004]; 0.197 mM for squalene (mutantY267A, 45°C, pH 6.0) [Sato 2004]; 0.197 mM for squalene (pH 6.0, 45°C, mutant Y267A) [Sato 2004]; 0.237 mM for squalene (mutant P263G, 45°C, pH 6.0) [Sato 2004]; 0.237 mM for squalene (pH 6.0, 45°C, mutant P263G) [Sato 2004]; 0.816 mM for squalene (mutant F434A, 45°C, pH 6.0) [Sato 2004]; 0.955 mM for squalene (mutant F437A, 45°C, pH 6.0) [Sato 2004]; squalene sextuple mutant: no activity [Ceruti 2005]; 0.001 mM for (3S)-2,3-oxidosqualene (quintuple mutant, 50°C, pH 6.0) [Ceruti 2005]; 0.0015 mM for (3S)-2,3-oxidosqualene (wild-type, 50°C, pH 6.0) [Ceruti 2005]; 0.0023 mM for (3S)-2,3-oxidosqualene (sextuple mutant, 50°C, pH 6.0) [Ceruti 2005]; 0.01 mM for squalene (quintuple mutant, 50°C, pH 6.0) [Ceruti 2005]; 0.0132 mM for squalene (wild-type, 50°C, pH 6.0) [Ceruti 2005]; 0.0154 mM for squalene (wild-type, pH 6.0, 40°C) [Morikubo 2006]; 0.0242 mM for squalene (wild-type, pH 6.0, 50°C) [Morikubo 2006]
KM in Alicyclobacillus acidocaldarius: 0.0279 mM for squalene (mutant F605 changed to fluorophenylalanine plus mutation Y606A, pH 6.0, 50°C) [Morikubo 2006]; 0.0324 mM for squalene (mutant F605 changed to difluorophenylalanine plus mutation Y606A, pH 6.0, 50°C) [Morikubo 2006]; 0.0352 mM for squalene (mutant F365 changed to fluorophenylalanine, pH 6.0, 50°C) [Morikubo 2006]; 0.0416 mM for squalene (mutant F365 changed to difluorophenylalanine, pH 6.0, 50°C) [Morikubo 2006]; 0.0479 mM for squalene (mutant F6365 changed to trifluorophenylalanine, pH 6.0, 50°C) [Morikubo 2006]; 0.0525 mM for squalene (mutant F605Y, pH 6.0, 40°C) [Morikubo 2006]; 0.104 mM for squalene (mutant F605Y, pH 6.0, 50°C) [Morikubo 2006]; 0.105 mM for squalene (mutant F605 changed to O-methyltyrosine, pH 6.0, 40°C) [Morikubo 2006]; 0.118 mM for squalene (mutant F605W, pH 6.0, 40°C) [Morikubo 2006]; 0.13 mM for squalene (mutant F365Y, pH 6.0, 50°C) [Morikubo 2006]; 0.152 mM for squalene (mutant F605Y changed to O-methyltyrosine, pH 6.0, 50°C) [Morikubo 2006]; 0.185 mM for squalene (mutant F365Y changed to O-methyltyrosine, pH 6.0, 50°C) [Morikubo 2006]; 0.191 mM for squalene (mutant F605W, pH 6.0, 50°C) [Morikubo 2006]; 0.003-0.016 mM for squalene (pH 6.0, 60°C) [Siedenburg 2011]
kcat in Alicyclobacillus acidocaldarius: wild type and mutant enzymes [Hoshino 2002, Milla 2002, Sato 1999a, Sato 2002]; 0.345 s-1 for squalene (pH 6.0, 45°C, mutant E45A) [Sato 2004]; 0.353 s-1 for squalene (pH 6.0, 45°C, mutant E93A) [Sato 2004]; 0.448 s-1 for squalene (pH 6.0, 45°C, mutant R127Q) [Sato 2004]; 0.54 s-1 for squalene (pH 6.0, 45°C, mutant F434A) [Sato 2004]; 0.62 s-1 for squalene (pH 6.0, 45°C, mutant W133A) [Sato 2004]; 0.64 s-1 for squalene (pH 6.0, 45°C, mutant Y267A) [Sato 2004]; 0.735 s-1 for squalene (pH 6.0, 45°C, mutant T41A) [Sato 2004]; 0.86 s-1 for squalene (pH 6.0, 45°C, wild-type enzyme) [Sato 2004]; 1.03 s-1 for squalene (pH 6.0, 45°C, mutant F437A) [Sato 2004]; 1.06 s-1 for squalene (pH 6.0, 45°C, mutant P263G) [Sato 2004]; 1.09 s-1 for squalene (pH 6.0, 45°C, mutant P263A) [Sato 2004]; 1.21 s-1 for squalene (pH 6.0, 45°C, mutant Q262A) [Sato 2004]; 1.37 s-1 for squalene (pH 6.0, 45°C, mutant Q262G) [Sato 2004]; 0.15 s-1 for squalene (mutant F365Y changed to O-methyltyrosine, pH 6.0, 50°C) [Morikubo 2006]; 0.17 s-1 for squalene (mutant F365Y, pH 6.0, 50°C) [Morikubo 2006]; 0.25 s-1 for squalene (wild-type, pH 6.0, 40°C) [Morikubo 2006]; 0.27 s-1 for squalene (mutant F605Y, pH 6.0, 40°C) [Morikubo 2006]; 0.31 s-1 for squalene (mutant F605W, pH 6.0, 40°C) [Morikubo 2006]; 0.45 s-1 for squalene (mutant F605 changed to O-methyltyrosine, pH 6.0, 40°C) [Morikubo 2006]; 0.54 s-1 for squalene (mutant F605 changed to difluorophenylalanine plus mutation Y606A, pH 6.0, 50°C) [Morikubo 2006]; 0.7 s-1 for squalene (mutant F605Y changed to O-methyltyrosine, pH 6.0, 50°C) [Morikubo 2006]; 0.75 s-1 for squalene (mutant F6365 changed to trifluorophenylalanine, pH 6.0, 50°C) [Morikubo 2006]; 0.82 s-1 for squalene (mutant F605 changed to fluorophenylalanine plus mutation Y606A, pH 6.0, 50°C) [Morikubo 2006]; 0.92 s-1 for squalene (mutant F365 changed to difluorophenylalanine, pH 6.0, 50°C) [Morikubo 2006]; 1.1 s-1 for squalene (mutant F365 changed to fluorophenylalanine, pH 6.0, 50°C) [Morikubo 2006]; 1.32 s-1 for squalene (mutant F605W, pH 6.0, 50°C) [Morikubo 2006]; 1.82 s-1 for squalene (mutant F605Y, pH 6.0, 50°C) [Morikubo 2006]; 1.98 s-1 for squalene (wild-type, pH 6.0, 50°C) [Morikubo 2006]
kcat/KM in Alicyclobacillus acidocaldarius: 3.2 mM-1 s-1 for squalene (pH 6.0, 45°C, mutant Y267A) [Sato 2004]; 4.5 mM-1 s-1 for squalene (pH 6.0, 45°C, mutant P263G) [Sato 2004]; 5.9 mM-1 s-1 for squalene (pH 6.0, 45°C, mutant P263A) [Sato 2004]; 6.6 mM-1 s-1 for squalene (pH 6.0, 45°C, mutant F434A) [Sato 2004]; 8.8 mM-1 s-1 for squalene (pH 6.0, 45°C, mutant Q262G) [Sato 2004]; 10.8 mM-1 s-1 for squalene (pH 6.0, 45°C, mutant F437A) [Sato 2004]; 11.9 mM-1 s-1 for squalene (pH 6.0, 45°C, mutant Q262A) [Sato 2004]; 16.1 mM-1 s-1 for squalene (pH 6.0, 45°C, mutant E45A) [Sato 2004]; 17.6 mM-1 s-1 for squalene (pH 6.0, 45°C, mutant R127Q) [Sato 2004]; 18.7 mM-1 s-1 for squalene (pH 6.0, 45°C, mutant E93A) [Sato 2004]; 36.7 mM-1 s-1 for squalene (pH 6.0, 45°C, mutant W133A) [Sato 2004]; 44 mM-1 s-1 for squalene (pH 6.0, 45°C, mutant T41A) [Sato 2004]; 53.09 mM-1 s-1 for squalene (pH 6.0, 45°C, wild-type enzyme) [Sato 2004]
Specific activity in Alicyclobacillus acidocaldarius: specific activities for wild type and mutant enzymes [Feil 1996, Hoshino 2002, Sato 1999a, Sato 1999b]; 0.345 µmol/min/mg [Ochs 1990]; enzyme activities in mg/ml of product with different substrates and at different enzyme concentrations, overview [Seitz 2013]
Function in Alicyclobacillus acidocaldarius: evolution (structure-function relationships of squalene-hopene cyclases, the DXDD motif, which is typical for all squalene-hopene cyclases, overview) [Siedenburg 2011]; evolution (enzyme distribution in the different taxa, overview) [Siedenburg 2011]; metabolism (the enzyme is involved in biosynthesis of hopanoids, members of a large group of cyclic triterpenoic compounds that have important functions in many prokaryotic and eukaryotic organisms) [Siedenburg 2011]; metabolism (the enzyme converts squalene to hopanol, EC 4.2.1.129, and to hopene, EC 5.4.99.17, but not to tetrahymanol, EC 4.2.1.123, pathway overview) [Siedenburg 2011]; structure-function relationships of squalene-hopene cyclases, overview. A large central cavity represents the catalytic site in Alicyclobacillus acidocaldarius enzyme that takes up and orientates the squalene molecule. The channel and active-site cavity inside the protein are separated by a narrow constriction buildup of four amino acids, D376, F166, C435, and F434, that appear to block access to the active site [Siedenburg 2011]; structure-function relationships of SHCs, active site structure, overview. A protruding part in the center of the nonpolar region contains a lipophilic channel and directs the substrate to the active-site cavity inside the protein. The channel and cavity are separated by a narrow constriction buildup of four amino acids, D376, F166, C435, and F434, that appear to block access to the active site. Residues C435 and F434 are part of a loop that seems to be flexible enough to permit passage of the substrate and the product [Siedenburg 2011]; physiological function (hopene and hopanol are prokaryotic steroid analogues and have important functions as membrane constituents) [Seitz 2013]; evolution (squalene hopene cyclases are class II triterpene synthases that use a proton-initiated cationic polycyclization cascade to form carbopolycyclic products. The class II mechanism involves the Broensted acid sequence motif DxDD, catalytic mechanism compared to terpene cyclases, overview) [Hammer 2013]
Localisation in Alicyclobacillus acidocaldarius: membrane [Full 2000, Seckler 1986, Wendt 1999, Schwab 2008]; cytoplasmic membrane [Ochs 1990]; plasma membrane (enzyme SHC in vivo is a membrane-associated protein and can be solubilized from cell extracts by nonionic detergents, such as Triton X-100 or octylthioglucopyranoside. The enzyme is attached to the inner side of the cytoplasmic membrane by interactions of hydrophobic residues with the phospholipids. The membrane-binding part of the enzyme is a nonpolar region that is encircled by positive-charged amino acids enforcing the anchoring of the enzyme to the negatively charged surface of the phospholipid membrane) [Siedenburg 2011]
Variants in Alicyclobacillus acidocaldarius: D377C/V380E/V381A (no detectable cyclization of squalene) [Dang 2000]; E45A (reduced enzyme activity) [Dang 2000]; E45D (reduced enzyme activity) [Dang 2000]; E45K (no enzyme activity) [Dang 2000]; E45Q (slightly increased enzyme activity) [Dang 2000]; D376E (10% enzyme activity) [Feil 1996]; D376E/D377E (no enzyme activity) [Feil 1996]; D376G (0.2% activity when enzyme concentration is increased to 100fold) [Feil 1996]; D376Q (no enzyme activity) [Feil 1996]; D376R (no enzyme activity) [Feil 1996]; D377E (0.2% activity when enzyme concentration is increased to 100fold) [Feil 1996]; D377G (0.2% activity when enzyme concentration is increased to 100fold) [Feil 1996]; D377Q (0.2% activity when enzyme concentration is increased to 100fold) [Feil 1996]; D377R (no enzyme activity) [Feil 1996]; mutations of Y609, Y495, Y612 and Y420 lead to an altered product pattern, compared to wild-type enzyme [Full 2001]; Y495F (reduced enzyme activity, wild-type product pattern) [Full 2000]; Y609F (wild type activity, altered product pattern) [Full 2000]; Y612F (reduced enzyme activity, wild-type product pattern) [Full 2000]; F605A (altered product pattern) [Hoshino 2000]; overview [Hoshino 2002]; modification of critically located Cys residues [Milla 2002]; various mutations of conserved amino acid residues [Sato 1999a]; W23V (same activity and optimal temperature as wild type enzyme) [Sato 1999b]; W258L (60% of wild type activity, lower temperature optimum) [Sato 1999b]; W406V (no enzyme activity) [Sato 1999b]; W417A (no enzyme activity) [Sato 1999b]; W485V (same activity and optimal temperature as wild type enzyme) [Sato 1999b]; W522V (same activity and optimal temperature as wild type enzyme) [Sato 1999b]; W533A (same activity and optimal temperature as wild type enzyme) [Sato 1999b]; W591L (same activity and optimal temperature as wild type enzyme) [Sato 1999b]; W78S (same activity and optimal temperature as wild type enzyme) [Sato 1999b]; E45A (mutation located around the "back waters") [Sato 2004]; E45A (production of hop-22(29)-ene is less throughout the entire temperature range than that by the wild-type. Hop-21(22)ene is not produced) [Sato 2004]; E93A (mutation located around the "back waters") [Sato 2004]; E93A (production of hop-22(29)-ene is less throughout the entire temperature range than that by the wild-type. Hop-21(22)ene is not produced) [Sato 2004]; F434A (mutation near the substrat channel) [Sato 2004]; F434A (production of hop-22(29)-ene is decreased, production of hopanol is markedly increased at lower temperatures) [Sato 2004]
Variants in Alicyclobacillus acidocaldarius: F437A (mutation near the substrat channel) [Sato 2004]; F437A (production of hop-22(29)-ene is decreased, production of hopanol is markedly increased at lower temperatures) [Sato 2004]; G262A (the mutant produces hopanol as the main product instead of hop-22(29)-ene. The mutant also produces hop-21(22)ene) [Sato 2004]; P263A (mutation located between C29 of the hopanyl cation and the "front water") [Sato 2004]; P263A (the mutant produces hopanol as the main product instead of hop-22(29)-ene. The mutant also produces hop-21(22)ene) [Sato 2004]; P263G (mutation located between C29 of the hopanyl cation and the "front water") [Sato 2004]; P263G (the mutant produces hopanol as the main product instead of hop-22(29)-ene. The mutant also produces hop-21(22)ene) [Sato 2004]; Q262A (mutation located between C29 of the hopanyl cation and the "front water") [Sato 2004]; Q262G (mutation located between C29 of the hopanyl cation and the "front water") [Sato 2004]; Q262G (the mutant produces hopanol as the main product instead of hop-22(29)-ene. The mutant also produces hop-21(22)ene) [Sato 2004]; R127Q (mutation located around the "back waters") [Sato 2004]; R127Q (production of hop-22(29)-ene is less throughout the entire temperature range than that by the wild-type. Hop-21(22)ene is not produced) [Sato 2004]; T41A (mutation located around the "back waters") [Sato 2004]; T41A (production of hop-22(29)-ene is less throughout the entire temperature range than that by the wild-type. Hop-21(22)ene is not produced) [Sato 2004]; W133A (mutation located around the "back waters") [Sato 2004]; W133A (production of hop-22(29)-ene is less throughout the entire temperature range than that by the wild-type. Hop-21(22)ene is not produced) [Sato 2004]; Y267A (mutation near the substrat channel) [Sato 2004]; Y267A (production of hop-22(29)-ene is decreased, production of hopanol is markedly increased at lower temperatures) [Sato 2004]; C25S/C50S/C435S/C455S/C537S (quintuple mutant) [Ceruti 2005]; C25S/C50S/D376C/C435S/C455S/C537S (sextuple mutant) [Ceruti 2005]; F365W (marginal catalytic activity) [Morikubo 2006]; F365Y (and mutant with F365 changed to unnatural amino acid O-methyltyrosine. Both show increased decreased activity at high temperature) [Morikubo 2006]; F605W (increased catalytic acitivy at low temperature, but decreased activity at high temperature due to higher cation-pi binding energies) [Morikubo 2006]; F605Y (and mutant with F605 changed to unnatural amino acid O-methyltyrosine. Both show increased catalytic acitivy at low temperature, but decreased activity at high temperature due to higher cation-pi binding energies) [Morikubo 2006]
Variants in Alicyclobacillus acidocaldarius: replacement of F605 by mono-, di- or trifluorophenylalanine, with or without additional mutation Y606A, kinetic analysis. Mutant F605 changed to trifluorophenylalanine plus mutation Y606A has negligibly small activity [Morikubo 2006]; Y606A (kinetics identical to wild-type) [Morikubo 2006]; C435S/D374I/D374V/H451F (inactive mutant) [Siedenburg 2011]; C435S/D374I/D374V/H451F (site-directed mutagenesis, inactive mutant) [Siedenburg 2011]; D376E (inactive mutant) [Siedenburg 2011]; D376E (site-directed mutagenesis, inactive mutant) [Siedenburg 2011]; D377C/D377N/Y612A (the mutant shows an altered product pattern compared to the wild-type enzyme, overview) [Siedenburg 2011]; D377C/D377N/Y612A (site-directed mutagenesis, the mutant shows an altered product pattern compared to the wild-type enzyme, overview) [Siedenburg 2011]; D377E/D376Q/D376R/D377R/E45K/W406V/W417A/D377C (inactive mutant) [Siedenburg 2011]; D377E/D376Q/D376R/D377R/E45K/W406V/W417A/D377C (site-directed mutagenesis, inactive mutant) [Siedenburg 2011]; F365A (the mutant shows an altered product pattern compared to the wild-type enzyme, overview) [Siedenburg 2011]; F365A (site-directed mutagenesis, the mutant shows an altered product pattern compared to the wild-type enzyme, overview) [Siedenburg 2011]; F601A (the mutant shows an altered product pattern compared to the wild-type enzyme, overview) [Siedenburg 2011]; F601A (site-directed mutagenesis, the mutant shows an altered product pattern compared to the wild-type enzyme, overview) [Siedenburg 2011]; F605A (the mutant shows an altered product pattern compared to the wild-type enzyme, overview) [Siedenburg 2011]; F605A (site-directed mutagenesis, the mutant shows an altered product pattern compared to the wild-type enzyme, overview) [Siedenburg 2011]; I261A (the mutant shows an altered product pattern compared to the wild-type enzyme, overview) [Siedenburg 2011]; I261A (site-directed mutagenesis, the mutant shows an altered product pattern compared to the wild-type enzyme, overview) [Siedenburg 2011]; product patterns of mutant enzymes, detailed overview [Siedenburg 2011]; Q262G/Q262A/P263G/P263A (the mutant shows an altered product pattern compared to the wild-type enzyme, overview) [Siedenburg 2011]; Q262G/Q262A/P263G/P263A (site-directed mutagenesis, the mutant shows an altered product pattern compared to the wild-type enzyme, overview) [Siedenburg 2011]; V380E (inactive mutant) [Siedenburg 2011]; V380E (site-directed mutagenesis, inactive mutant) [Siedenburg 2011]
Variants in Alicyclobacillus acidocaldarius: V381A/D376C (inactive mutant) [Siedenburg 2011]; V381A/D376C (site-directed mutagenesis, inactive mutant) [Siedenburg 2011]; W169F/W169H/W489A/F605K (the mutant shows an altered product pattern compared to the wild-type enzyme, overview) [Siedenburg 2011]; W169F/W169H/W489A/F605K (site-directed mutagenesis, the mutant shows an altered product pattern compared to the wild-type enzyme, overview) [Siedenburg 2011]; Y420A (the mutant shows an altered product pattern compared to the wild-type enzyme, overview) [Siedenburg 2011]; Y420A (site-directed mutagenesis, the mutant shows an altered product pattern compared to the wild-type enzyme, overview) [Siedenburg 2011]; Y606A/W23V/W495V/W522V/W533A/W591L/W78S/E35Q/E197Q/D530N/T378A (the mutant shows the same product pattern and activity as the wild-type) [Siedenburg 2011]; Y606A/W23V/W495V/W522V/W533A/W591L/W78S/E35Q/E197Q/D530N/T378A (site-directed mutagenesis, the mutant shows the same product pattern and activity as the wild-type) [Siedenburg 2011]; Y609A/Y612A/L607K (the mutant shows an altered product pattern compared to the wild-type enzyme, overview) [Siedenburg 2011]; Y609A/Y612A/L607K (site-directed mutagenesis, the mutant shows an altered product pattern compared to the wild-type enzyme, overview) [Siedenburg 2011]; Y609F (the mutant shows an altered product pattern compared to the wild-type enzyme, overview) [Siedenburg 2011]; Y609F (site-directed mutagenesis, the mutant shows an altered product pattern compared to the wild-type enzyme, overview) [Siedenburg 2011]; Y609F (site-directed mutagenesis, the mutant shows an altered product pattern compared to the wild-type enzyme, overview. The phenotype of Y609F mutein is contrarily described in two publications) [Siedenburg 2011]; Y612F/D376E/D376G/D377E/D377G/D377Q/E45A/E45D/F365W/T41A/E93A/R127Q/W133A/Y267A/F434A/F437A/W258L/D350N/D421N/D442N/H451R/D447N/D377N/D313N/E535Q/D374E (the mutant shows the same product pattern as the wild-type with less enzyme activity) [Siedenburg 2011]; Y612F/D376E/D376G/D377E/D377G/D377Q/E45A/E45D/F365W/T41A/E93A/R127Q/W133A/Y267A/F434A/F437A/W258L/D350N/D421N/D442N/H451R/D447N/D377N/D313N/E535Q/D374E (site-directed mutagenesis, the mutant shows the same product pattern as the wild-type with less enzyme activity) [Siedenburg 2011]; Y420C (site-directed mutagenesis, the mutant performs interconversion of citronellal and isopulegol) [Siedenburg 2013]; D376C (inactive) [Bastian 2017, Hammer 2015]
Variants in Alicyclobacillus acidocaldarius: I261A (the mutant has higher activity with (S)-citronellal compared to the wild type enzyme) [Bastian 2017]; W169A (the mutant has higher activity with (S)-citronellal compared to the wild type enzyme) [Bastian 2017]; W312G (the mutant produces (-)-neo-isopulegol from (S)-citronellal) [Bastian 2017]; Y609A (the mutant produces (+)-isopulegol from (S)-citronellal) [Bastian 2017]; A419F (inactive) [Hammer 2015]; F365A (the mutant shows increased activity with geraniol and (S)-6,7-epoxygeraniol compared to the wild type enzyme) [Hammer 2015]; F365C (the mutant exhibits 15% conversion of geraniol to gamma-cyclogeraniol) [Hammer 2015]; F365C (the mutant shows increased activity with geraniol compared to the wild type enzyme) [Hammer 2015]; F365G (the mutant shows increased activity with (S)-6,7-epoxygeraniol and no activity with geraniol compared to the wild type enzyme) [Hammer 2015]; F365W (inactive) [Hammer 2015]; F601A (the mutant shows about wild type activity) [Hammer 2015]; F601W (the mutant shows about wild type activity) [Hammer 2015]; G600F (the mutant exhibits 68% conversion of geraniol to cyclogeraniol hydrate) [Hammer 2015]; I261A (the mutant exhibits 11% conversion of citronellal to (-)-iso-isopulegol. The mutant shows increased activity with geraniol and (S)-6,7-epoxygeraniol compared to the wild type enzyme) [Hammer 2015]; I261W (the mutant shows increased activity with (S)-6,7-epoxygeraniol and no activity with geraniol compared to the wild type enzyme) [Hammer 2015]; L36A (the mutant shows increased activity with (S)-6,7-epoxygeraniol compared to the wild type enzyme) [Hammer 2015]; L36W (inactive) [Hammer 2015]; S307A (the mutant shows increased activity with (S)-6,7-epoxygeraniol and no activity with geraniol compared to the wild type enzyme) [Hammer 2015]; S307F (inactive) [Hammer 2015]; V448F (inactive) [Hammer 2015]; W169A (the mutant shows about wild type activity) [Hammer 2015]; W312A (inactive) [Hammer 2015]; W489A (inactive) [Hammer 2015]; Y420A (inactive) [Hammer 2015]; Y420C (the mutant shows about wild type activity) [Hammer 2015]; Y420W (the mutant exhibits 54% conversion of (S)-6,7-epoxygeraniol to (1S,3R)-3-(hydroxymethyl)-2,2-dimethyl-4-methylidenecyclohexan-1-ol) [Hammer 2015]; Y420W/G600F (the mutant exhibits 78% conversion of (S)-6,7-epoxygeraniol to (1S,3R)-3-(hydroxymethyl)-2,2-dimethyl-4-methylidenecyclohexan-1-ol) [Hammer 2015]; Y609W (inactive) [Hammer 2015]
Subunits in Alicyclobacillus acidocaldarius: dimer (2 * 75000, SDS-PAGE, enzyme forms aggregates in absence of detergent) [Ochs 1990]; x * 71600, SDS-PAGE [Siedenburg 2011]; homodimer (2 * 71600, about, sequence calculation) [Siedenburg 2011]; dumbbell-shaped structure of chain A with a more structured beta-barrel structure in domain 1, active site structure, structure analysis, overview [Siedenburg 2011]; each subunit consists of alpha-helical domains that build up a dumbbell-shaped structure. The first domain consists of a regular (alpha/alpha)6 barrel structure, whereas the second domain shows an alpha-barrel structure in a less periodic manner [Siedenburg 2011]
Molecular weight in Alicyclobacillus acidocaldarius: 72000 Da (SDS-PAGE) [Feil 1996, Zheng 1998]; 75000 Da (2 * 75000, SDS-PAGE, enzyme forms aggregates in absence of detergent) [Ochs 1990]; 150000 Da (gel filtration) [Ochs 1990]; 75000 Da (SDS-PAGE) [Seckler 1986]; 71600 Da (x * 71600, SDS-PAGE) [Siedenburg 2011]; 71600 Da (2 * 71600, about, sequence calculation) [Siedenburg 2011]
pH optimum in Alicyclobacillus acidocaldarius: 6 (F605A mutant) [Hoshino 2000]; 6 [Ochs 1990, Seckler 1986, Siedenburg 2011]; 6 (assay at) [Sato 2004]

References:
[Dang 2000] Dang, T.; Prestwich, G.D. Site-directed mutagenesis of squalene-hopene cyclase: altered substrate specificity and product distribution (2000), Chem. Biol., 7, 643-649.
[Feil 1996] Feil, C.; Suessmuth, R.; Jung, G.; Poralla, K. Site-directed mutagenesis of putative active-site residues in squalene-hopene cyclase (1996), Eur. J. Biochem., 242, 51-55.
[Full 2001] Full, C. Bicyclic triterpenes as new main products of squalene-hopene cyclase by mutation at conserved tyrosine residues (2001), FEBS Lett., 509, 361-364.
[Full 2000] Full, C.; Poralla, K. Conserved Tyr residues determine functions of Alicyclobacillus acidocaldarius squalene-hopene cyclase (2000), FEMS Microbiol. Lett., 183, 221-224.
[Hoshino 2000] Hoshino, T.; Kouda, M.; Abe, T.; Sato, T. Functional analysis of Phe605, a conserved aromatic amino acid in squalene-hopene cyclases (2000), Chem. Commun. (Camb.), 2000, 1485-1486.
[Hoshino 2002] Hoshino, T.; Sato, T. Squalene-hopene cyclase: catalytic mechanism and substrate recognition (2002), Chem. Commun. (Camb.), 2000, 291-301.
[Milla 2002] Milla, P.; Lenhart, A.; Grosa, G.; Viola, F.; Weihofen, W.A.; Schulz, G.E.; Balliano, G. Thiol-modifying inhibitors for understanding squalene cyclase function (2002), Eur. J. Biochem., 269, 2108-2116.
[Ochs 1990] Ochs, D.; Tappe, C.H.; Gaertner, P.; Kellner, R.; Poralla, K. Properties of purified squalene-hopene cyclase from Bacillus acidocaldarius (1990), Eur. J. Biochem., 194, 75-80.
[Sato 1999a] Sato, T.; Hoshino, T. Functional analysis of the DXDDTA motif in squalene-hopene cyclase by site-directed mutagenesis experiments: initiation site of the polycyclization reaction and stabilization site of the carbocation intermediate of the initially cyclized A-ring (1999), Biosci. Biotechnol. Biochem., 63, 2189-2198.
[Sato 1999b] Sato, T.; Hoshino, T. Kinetic studies on the function of all the conserved tryptophans involved inside and outside the QW motifs of squalene-hopene cyclase: stabilizing effect of the protein structure against thermal denaturation (1999), Biosci. Biotechnol. Biochem., 63, 1171-1180.
[Sato 2002] Sato, T.; Sasahara, S.; Yamakami, T.; Hoshino, T. Functional analyses of Tyr420 and Leu607 of Alicyclobacillus acidocaldarius squalene-hopene cyclase. Neoachillapentaene, a novel triterpene with the 1,5,6-trimethylcyclohexene moiety produced through folding of the constrained boat structure (2002), Biosci. Biotechnol. Biochem., 66, 1660-1670.
[Seckler 1986] Seckler, B.; Poralla, K. Characterization and partial purification of squalene-hopene cyclase from Bacillus acidocaldarius (1986), Biochim. Biophys. Acta, 881, 356-363.
[Wendt 1999] Wendt, K.U.; Lenhart, A.; Schulz, G.E. The structure of the membrane protein squalene-hopene cyclase at 2.0.ANG. resolution (1999), J. Mol. Biol., 286, 175-187.
[Zheng 1998] Zheng, Y.F.; Abe, I.; Prestwich, G.D. Inhibition kinetics and affinity labeling of bacterial squalene:hopene cyclase by thia-substituted analogs of 2,3-oxidosqualene (1998), Biochemistry, 37, 5981-5987.
[Sato 2004] Sato, T.; Kouda, M.; Hoshino, T. Site-directed mutagenesis experiments on the putative deprotonation site of squalene-hopene cyclase from Alicyclobacillus acidocaldarius (2004), Biosci. Biotechnol. Biochem., 68, 728-738.
[Cravotto 2004] Cravotto, G.; Balliano, G.; Tagliapietra, S.; Palmisano, G.; Penoni, A. Umbelliferone aminoalkyl derivatives, a new class of squalene-hopene cyclase inhibitors (2004), Eur. J. Med. Chem., 39, 917-924.
[Lenhart 2003] Lenhart, A.; Reinert, D.J.; Aebi, J.D.; Dehmlow, H.; Morand, O.H.; Schulz, G.E. Binding structures and potencies of oxidosqualene cyclase inhibitors with the homologous squalene-hopene cyclase (2003), J. Med. Chem., 46, 2083-2092.
[Rocco 2003] Rocco, F.; Bosso, S.O.; Viola, F.; Milla, P.; Roma, G.; Grossi, G.; Ceruti, M. Conjugated methyl sulfide and phenyl sulfide derivatives of oxidosqualene as inhibitors of oxidosqualene and squalene-hopene cyclases (2003), Lipids, 38, 201-207.
[Ceruti 2005] Ceruti, M.; Balliano, G.; Rocco, F.; Lenhart, A.; Schulz, G.E.; Castelli, F.; Milla, P. Synthesis and biological activity of new iodoacetamide derivatives on mutants of squalene-hopene cyclase (2005), Lipids, 40, 729-735.
[Morikubo 2006] Morikubo, N.; Fukuda, Y.; Ohtake, K.; Shinya, N.; Kiga, D.; Sakamoto, K.; Asanuma, M.; Hirota, H.; Yokoyama, S.; Hoshino, T. Cation-pi interaction in the polyolefin cyclization cascade uncovered by incorporating unnatural amino acids into the catalytic sites of squalene cyclase (2006), J. Am. Chem. Soc., 128, 13184-13194.
[Schwab 2008] Schwab, F.; van Gunsteren, W.F.; Zagrovic, B. Computational study of the mechanism and the relative free energies of binding of anticholesteremic inhibitors to squalene-hopene cyclase (2008), Biochemistry, 47, 2945-2951.
[Siedenburg 2011] Siedenburg, G.; Jendrossek, D. Squalene-hopene cyclases (2011), Appl. Environ. Microbiol., 77, 3905-3915.
[Siedenburg 2013] Siedenburg, G.; Breuer, M.; Jendrossek, D. Prokaryotic squalene-hopene cyclases can be converted to citronellal cyclases by single amino acid exchange (2013), Appl. Microbiol. Biotechnol., 97, 1571-1580.
[Seitz 2013] Seitz, M.; Syren, P.; Steiner, L.; Klebensberger, J.; Nestl, B.; Hauer, B. Synthesis of heterocyclic terpenoids by promiscuous squalene-hopene cyclases (2013), ChemBioChem, 14, 436-439.
[Hammer 2013] Hammer, S.C.; Syren, P.O.; Seitz, M.; Nestl, B.M.; Hauer, B. Squalene hopene cyclases: highly promiscuous and evolvable catalysts for stereoselective CC and CX bond formation (2013), Curr. Opin. Chem. Biol., 17, 293-300.
[Bastian 2017] Bastian, S.; Hammer, S.; Kreί, N.; Nestl, B.; Hauer, B. Selectivity in the cyclization of citronellal introduced by squalene hopene cyclase variants (2017), ChemCatChem, 9, 4364-4368 .
[Hammer 2015] Hammer, S.C.; Marjanovic, A.; Dominicus, J.M.; Nestl, B.M.; Hauer, B. Squalene hopene cyclases are protonases for stereoselective Bronsted acid catalysis (2015), Nat. Chem. Biol., 11, 121-126 .